Transcription factor: Nr1h3 (nuclear receptor subfamily 1, group H, member 3)
Species: Mus musculus
Database: TRRUST v2
Content: regulatory links found by sentence-based text mining and checked by hand

Activated targets (4):
- Arg2 (arginase type II): PMID 16943198
- Bhlhe40 (basic helix-loop-helix family, member e40): PMID 19032342
- Cyp7a1 (cytochrome P450, family 7, subfamily a, polypeptide 1): PMID 12117567, 21963511
- Mlxipl (MLX interacting protein-like): PMID 17107947

Repressed targets (4):
- Cyp7b1 (cytochrome P450, family 7, subfamily b, polypeptide 1): PMID 18055760
- F3 (coagulation factor III, tissue factor): PMID 15752369
- Nos2 (nitric oxide synthase 2, inducible): PMID 16943198
- Ucp1 (uncoupling protein 1 (mitochondrial, proton carrier)): PMID 18195045, 23139635

Targets, direction not stated (9):
- Apoe (apolipoprotein E): PMID 15171719
- Srebf1 (sterol regulatory element binding transcription factor 1): PMID 15171719, 18202130
- Pltp (phospholipid transfer protein): PMID 15171719
- Map3k8 (mitogen-activated protein kinase kinase kinase 8): PMID 17536009
- Abca1 (ATP-binding cassette, sub-family A member 1): PMID 22711909
- Nr1h3 (nuclear receptor subfamily 1, group H, member 3): PMID 12470296
- Plin1 (perilipin 1): PMID 21030586
- Abcg1 (ATP binding cassette subfamily G member 1): PMID 15171719
- Lipe (lipase E, hormone sensitive type): PMID 21030586
